Reaction: S-Adenosyl-L-methionine + 2-Octaprenyl-3-methyl-5-hydroxy-6-methoxy-1,4-benzoquinone <-> S-Adenosyl-L-homocysteine + Ubiquinone (SABIO-RK)